Automatic matches of the figure's words to Homo sapiens gene names (unchecked): P2RY8, S1PR2, GNA13, ARHGEF1, RHOA
Automatic matches of the figure's words to Mus musculus gene names (unchecked): S1pr2, Gna13, Arhgef1, Rhoa

Caption: (a) Summary of signaling pathway. (b) Schematic diagram showing GC-containing LN follicle, connection to efferent lymphatic, blood and BM. Suggested distribution of S1P and of putative P2RY8 ligand within LN is shown by dots. Comparative migration and survival behavior of GC B cells with loss (S1PR2, P2RY8, GNA13, ARHGEF1) or gain (BCL2) of function mutations is summarized.
Paper: Loss of signaling via Gα13 in germinal center B cell-derived lymphoma. Jagan R. Muppidi, et al. Nature. 2014 Dec 11;516(7530):254-258. PMC4267955, F10
Pathway figure: Loss of signaling via GA13 in germinal center B cell-derived lymphoma
